ATM: Main Features, Signaling Pathways, and Its Diverse Roles in DNA Damage Response, Tumor Suppression, and Cancer Development
ATM: Main Features, Signaling Pathways, and Its Diverse Roles in DNA Damage Response, Tumor Suppression, and Cancer Development. Liem Minh Phan, et al. Genes (Basel). 2021 Jun;12(6):845. PMC8228802, F2

ATM canonical signaling pathway in DNA damage repair, cell cycle arrest and apoptosis. In normal situations, ATM are often inert and form homodimers or polymers. However, when DNA damage occurs, ATM is quickly activated and disassociates into highly active monomers. ATM initiates the DNA-damage response through co-signaling with the MRN (Mre11/Rad50/NBS1) complex at the DNA lesion sites. In fact, direct interaction with the MRN complex induces ATM to phosphorylate a number of downstream targets that are essential for DNA damage repair, cell cycle checkpoint, cell cycle arrest, and apoptosis. During this process, ATM undergoes a series of autophosphorylation on Ser367, Ser1893, Ser1981, and Ser2996 as well as acetylation on Lys3016. Activated ATM is recruited to the DNA damage sites for starting the DNA-damage response. ATM activates BRCA1 and ATF2 to promote cascades of DNA damage repair signaling pathways that involve hundreds of sensors, transducers, and effectors. In addition, ATM also turns on and stabilizes p53 via direct phosphorylation. ATM additionally phosphorylates MDMX to induce its degradation, thereby further stabilizing p53. To its turn, p53 translocates into the nucleus to transactivate a series of its downstream tumor suppressor target genes. For instance, p53 enhances the expression of p21, a potent cyclin-dependent kinase inhibitor. p21 associates with cyclin E, CDK2, CDK4/6 and induces G1/S and G2/M cell cycle arrest, which is critical to prevent unrepaired DNA mutations from passing into daughter cells. p53 also directly transactivates Bid, Bax, PUMA to induce apoptosis when DNA damage is too severe for effective repair. This programmed cell death is a major mechanism of tumor suppression. Moreover, ATM activates RAD9A to further promote cell cycle checkpoints. CHK1 and CHK2 are additionally induced by ATM through phosphorylation. CHK1 subsequently inhibits TLK1 while CHK2 turns on the cell cycle inhibitor CDC25A to block CDK2. As a result, cell cycle progression is temporarily halted to enable DNA damage repair. Thus, thanks to its central role in coordinating DNA damage repair, cell cycle arrest, cell cycle checkpoint, and apoptosis, ATM is frequently considered a major tumor suppressor whose mutations often lead to significant increase in risk of cancer.

Automatic matches of the figure's words to Homo sapiens gene names (unchecked): ATM, BRCA1, ATF2, H2AX, CDC25A, CDK2, TLK1, CDK1, BAX, BID, RAD9A
